Pathway figure: Example adverse outcome pathway (AOP) network 2 (T4-AOP network)
Paper: Adverse Outcome Pathway Networks II: Network Analytics. Daniel L. Villeneuve, et al. Environ Toxicol Chem. 2018 Jun;37(6):1734-1748. PMC6010347, F2

Caption: Example adverse outcome pathway (AOP) network 2 (T4-AOP network). Network of fourteen adverse outcome pathways (AOPs) related to disruption of thyroid hormone signaling (; AOPs 8, 42, 54, 155, 156, 157, 158, 175, 188, 189, 190, 191, 192, 193; ). Squares indicate key events (KE). Arrows indicate key event relationships (KERs) with the arrow emanating out of the upstream KE and into the downstream KE. Key event relationships linking non-adjacent KEs were filtered out of this network and, KERs shared by more than one AOP are shown as non-redundant (i.e., represented by a single arrow). Additionally, in order to improve overall connectivity, the network was curated slightly with regard to titles and relationship information defined in the AOP-Wiki (see for details). [A] Network overview. Molecular initiating events are colored green. Adverse outcomes are colored red. Arrow thickness indicates strength of evidence as defined in the AOP-wiki for each KER, where were weak = thinnest arrows, strong = thickest arrows, moderate = mid-sized arrows. A shaded circle highlights a KE that serves as the knot of a bow-tie motif within the network. A sequence of black dots highlights two examples of AOPs not described in the AOP-Wiki that “emerge” through network connectivity. A blue shaded rectangle highlights two KEs that represent the same object, but different actions (SODAs) within the AOP network.
